chorismate biosynthesis I

Source: MetaCyc pathway diagram

Processes:
1. H2O + phosphoenolpyruvate + D-erythrose 4-phosphate <=> 3-deoxy-D-arabino-heptulosonate 7-phosphate + phosphate
   catalysed by: AroF (inhibited by phosphate, 3-deoxy-D-arabino-heptulosonate 7-phosphate, tyr); AroG (needs or is activated by Fe2+) (inhibited by 2,3-diphospho-D-glycerate, 2-phospho-D-glycerate, phe, ala, β-2-thienyl-D,L-Alanine, 3-methylphosphoenolpyruvate, 3-propylphosphoenolpyruvate, L-dihydrophenylalanine); AroA (needs or is activated by Cd2+, Co2+) (inhibited by p-hydroxymercuribenzoate, chorismate, 3-bromopyruvate, Cu2+, prephenate); AroH (needs or is activated by Fe2+) (inhibited by trp)
2. 3-deoxy-D-arabino-heptulosonate 7-phosphate => phosphate + 3-dehydroquinate
   catalysed by: AroB (needs or is activated by NAD+, Mn2+) (inhibited by Cu2+, NADH, Cd2+); AroB (needs or is activated by Zn2+, Co2+, NAD+) (inhibited by 3-deoxy-D-arabino-heptulosonate 7-phosphate, β-(2,6-anhydro-3-deoxy-D-arabino-heptulopyranosid)onate 7-phosphate, a oxygen substituted quinate, α-(2,6-anhydro-3-deoxy-D-arabino-heptulopyranosid)onate 7-phosphonate, NAD+, DAHP-o-methyl glycoside, α-(2,6-anhydro-3-deoxy-D-arabino-heptulopyranosid)onate 7-phosphate); pentafunctional AROM polypeptide
3. 3-dehydroquinate <=> H2O + 3-dehydroshikimate
   catalysed by: AroC; AroD; pentafunctional AROM polypeptide; QsuC; periplasmic dehydroquinate dehydratase; AroD (inhibited by diethylpyrocarbonate, sodium tetrahydridoborate, acetate, 3-dehydroquinate, chloride, succinate); AroQ; QuiB; shikimate dehydrogenase [chloroplast]
4. H+ + 3-dehydroshikimate + NADPH <=> shikimate + NADP+
   catalysed by: shikimate dehydrogenase [chloroplast]; AroE; AroD; pentafunctional AROM polypeptide
5. H+ + NAD(P)H + 3-dehydroshikimate => NAD(P)+ + shikimate
   catalysed by: YdiB
6. ATP + shikimate <=> H+ + ADP + shikimate 3-phosphate
   catalysed by: shikimate kinase; AroL; AroI (needs or is activated by Mg2+) (inhibited by chorismate, ADP, shikimate 3-phosphate, prephenate, p-hydroxymercuribenzoate, EDTA); AroK; pentafunctional AROM polypeptide
7. phosphoenolpyruvate + shikimate 3-phosphate <=> 5-enolpyruvoyl-shikimate 3-phosphate + phosphate
   catalysed by: AroE (needs or is activated by Na+, Rb+, ammonium, Cs+, K+, Li+) (inhibited by glyphosate); AroA (needs or is activated by phosphoenolpyruvate) (inhibited by 5-enolpyruvoyl-shikimate 3-phosphate, PLP, 3-bromopyruvate, glyphosate, pyruvate); pentafunctional AROM polypeptide
8. 5-enolpyruvoyl-shikimate 3-phosphate => phosphate + chorismate
   catalysed by: AroC (needs or is activated by FMNH2) (inhibited by (6S)-6-fluoro-5-enolpyruvoylshikimate 3-phosphate, (6R)-6-fluoro-5-enolpyruvoylshikimate 3-phosphate); AroF

Identifier: ARO-PWY
